Transforming growth factor B (TGFB) signaling pathways and aging
Role of TGFβ signaling in the pathogenesis of Alzheimer’s disease. Rommy von Bernhardi, et al. Front Cell Neurosci. 2015;9:426. PMC4623426, Figure 3

Transforming growth factor β (TGFβ) signaling pathways and aging. Binding of TGFβ to the type II TGFβ receptor dimer (TGFβRII) triggers recruitment of type I receptor dimer (TGFβRI), generating the heterotetrameric TGFβ receptor capable of activating the intracellular signaling pathways for TGFβ action. The activation of this complex activates (a) the canonical TGFβ signaling, with the phosphorylation of Smads 2 and/or 3 dimers, which bind to Smad 4 and translocate into the nucleus to regulate gene transcription, together with the activation of (b) non-canonical TGFβ signaling, which includes activation of MAPKs (ERK, extracellular signal-regulated protein kinase; JNK, c-Jun NH2-terminal kinase; and P38) and PI3K. Aging results in several changes on TGFβ signaling, including an increased production of TGFβ, as well as inhibition of the Smad pathway and activation of the phosphatase MAPK phosphatase (MKP-1).

Text mining of the figure suggests these Homo sapiens genes: SMAD7, SMAD4, SMAD3, SMAD2, TF
